microRNA: hsa-miR-6852-5p
Species: Homo sapiens
Database: miRTarBase
Content: experimentally tested microRNA to target interactions; genes are those of the organism named

Weak evidence from HITS-CLIP, PMID 19536157 (19):
- RNPEPL1 (arginyl aminopeptidase like 1)
- MPPED1 (metallophosphoesterase domain containing 1)
- ACIN1 (apoptotic chromatin condensation inducer 1)
- PLXNA2 (plexin A2)
- JMJD4 (jumonji domain containing 4)
- DSTYK (dual serine/threonine and tyrosine protein kinase)
- MT1A (metallothionein 1A)
- CDT1 (chromatin licensing and DNA replication factor 1)
- MTRF1L (mitochondrial translation release factor 1 like)
- MSH3 (mutS homolog 3)
- INSIG2 (insulin induced gene 2)
- CBX5 (chromobox 5)
- KCNK1 (potassium two pore domain channel subfamily K member 1)
- SPRED3 (sprouty related EVH1 domain containing 3)
- MACROD2 (mono-ADP ribosylhydrolase 2)
- PHKG2 (phosphorylase kinase catalytic subunit gamma 2)
- TRUB2 (TruB pseudouridine synthase family member 2)
- GPR26 (G protein-coupled receptor 26)
- POLR2E (RNA polymerase II, I and III subunit E)

Weak evidence from HITS-CLIP, PMID 23313552 (19):
- ANGEL1 (angel homolog 1)
- ANGPTL3 (angiopoietin like 3)
- C20orf144 (chromosome 20 open reading frame 144)
- CFAP107 (cilia and flagella associated protein 107)
- CHST6 (carbohydrate sulfotransferase 6)
- CNDP1 (carnosine dipeptidase 1)
- FAM151B (family with sequence similarity 151 member B)
- FITM2 (fat storage inducing transmembrane protein 2)
- MOG (myelin oligodendrocyte glycoprotein)
- MTO1 (mitochondrial tRNA translation optimization 1)
- NCKAP1 (NCK associated protein 1)
- PARD3 (par-3 family cell polarity regulator)
- PSMB9 (proteasome 20S subunit beta 9)
- SAR1A (secretion associated Ras related GTPase 1A)
- TBC1D13 (TBC1 domain family member 13)
- TBXA2R (thromboxane A2 receptor)
- TECPR2 (tectonin beta-propeller repeat containing 2)
- TGFBR1 (transforming growth factor beta receptor 1)
- ZBTB8B (zinc finger and BTB domain containing 8B)

Weak evidence from HITS-CLIP, PMID 23824327 (99):
ABHD2 ADK ALDH5A1 ALG1 ANO7 APTX ARL10 AS3MT ASB8 BDP1 BMPR1A C17orf75 C6orf132 CABP4 CAVIN4 CBS CSNK1E DHTKD1 DIS3L E2F2 EMC3 FAM227A FAM229B FKBP5 FNBP1
GDE1 GGPS1 GJD3 GSR HES2 HOXB5 HPSE IFT38 IGSF6 IKZF3 KDM2B LACTB LETM2 LILRA2 LYRM7 MED28 METTL14 MRPS16 MSANTD3 NAV1 NEK9 NMNAT1 NPR1 OCIAD2 OGFOD1
OLR1 OXA1L PANK3 PGK1 PHAX PI4K2B PLXNA4 PNPLA3 POC1A POMGNT1 PRKAR2A PRPSAP1 PSME3IP1 PURB QTMAN RBL1 RNF170 SC5D SCRG1 SENP8 SHROOM4 SLC10A6 SLC4A4 SMAGP SMIM15
SNRPD1 SSBP2 SSR1 STX1B SVOP SYK TBX2 TIMM8A TMEM181 TRIM65 TUBD1 UGGT1 USP49 VSIG1 VTA1 XRCC2 ZBTB16 ZNF333 ZNF347 ZNF488 ZNF626 ZNF689 ZNF785 ZSCAN2

Weak evidence from HITS-CLIP, PMID 27418678 (4):
- CCDC69 (coiled-coil domain containing 69)
- HAUS3 (HAUS augmin like complex subunit 3)
- KLHL3 (kelch like family member 3)
- TSPAN14 (tetraspanin 14)

Weak evidence from HITS-CLIP, PMID 28735896 (2):
- LHFPL4 (LHFPL tetraspan subfamily member 4)
- ITPA (inosine triphosphatase)

Weak evidence from PAR-CLIP, HITS-CLIP, PMID 21572407 (1):
- F2 (coagulation factor II, thrombin)

Weak evidence from PAR-CLIP, PMID 20371350 (6):
AGO2 CDCP1 CERS1 P2RX3 PCSK9 SP1

Weak evidence from PAR-CLIP, PMID 21572407 (12):
BAG1, CNKSR3, COX6B1, DNAJC28, ENTPD5, G3BP1, PLIN5, RGS17, SAMD5, SRSF9, TNRC18P2, ZBTB24

Weak evidence from PAR-CLIP, PMID 22012620 (5):
CLASP1, COL18A1, DNAAF3, NOM1, S100A2

Weak evidence from PAR-CLIP, PMID 22100165 (4):
- CLPX (caseinolytic mitochondrial matrix peptidase chaperone subunit X)
- PLCXD2 (phosphatidylinositol specific phospholipase C X domain containing 2)
- SFRP1 (secreted frizzled related protein 1)
- HIP1 (huntingtin interacting protein 1)

Weak evidence from PAR-CLIP, PMID 23446348 (4):
CERS2 FEM1B NKAP PIK3R1

Weak evidence from PAR-CLIP, PMID 23592263 (16):
- AMOTL2 (angiomotin like 2)
- ATXN7L3 (ataxin 7 like 3)
- B3GALNT2 (beta-1,3-N-acetylgalactosaminyltransferase 2)
- BTF3L4 (basic transcription factor 3 like 4)
- CALR (calreticulin)
- CTNS (cystinosin, lysosomal cystine transporter)
- EEPD1 (endonuclease/exonuclease/phosphatase family domain containing 1)
- KHSRP (KH-type splicing regulatory protein)
- LRRC58 (leucine rich repeat containing 58)
- SCARF2 (scavenger receptor class F member 2)
- SLC16A1 (solute carrier family 16 member 1)
- THSD4 (thrombospondin type 1 domain containing 4)
- TRIM44 (TRIM family member 44)
- TRIP10 (thyroid hormone receptor interactor 10)
- UCK1 (uridine-cytidine kinase 1)
- UNC13A (unc-13 homolog A)

Weak evidence from PAR-CLIP, PMID 26701625 (23):
- FBRS (fibrosin)
- SUSD6 (sushi domain containing 6)
- FKBP8 (FKBP prolyl isomerase 8)
- GPR107 (G protein-coupled receptor 107)
- NCS1 (neuronal calcium sensor 1)
- DAZAP1 (DAZ associated protein 1)
- SEMA6B (semaphorin 6B)
- ZNF175 (zinc finger protein 175)
- FAM53C (family with sequence similarity 53 member C)
- NFIC (nuclear factor I C)
- ANP32B (acidic nuclear phosphoprotein 32 family member B)
- SLC43A2 (solute carrier family 43 member 2)
- KLC2 (kinesin light chain 2)
- VPS37B (VPS37B subunit of ESCRT-I)
- GPAT4 (glycerol-3-phosphate acyltransferase 4)
- RBM28 (RNA binding motif protein 28)
- WDR45B (WD repeat domain 45B)
- LMNB2 (lamin B2)
- FBXW8 (F-box and WD repeat domain containing 8)
- PGAM1 (phosphoglycerate mutase 1)
- SCAMP4 (secretory carrier membrane protein 4)
- ARHGDIA (Rho GDP dissociation inhibitor alpha)
- RPL28 (ribosomal protein L28)

Weak evidence from PAR-CLIP, PMID 27292025 (14):
- AOPEP (aminopeptidase O (putative))
- SPCS3 (signal peptidase complex subunit 3)
- PSENEN (presenilin enhancer, gamma-secretase subunit)
- TOR2A (torsin family 2 member A)
- CLDN16 (claudin 16)
- PIAS2 (protein inhibitor of activated STAT 2)
- KDSR (3-ketodihydrosphingosine reductase)
- RABGAP1L (RAB GTPase activating protein 1 like)
- FYTTD1 (forty-two-three domain containing 1)
- TPRG1L (tumor protein p63 regulated 1 like)
- AGTPBP1 (ATP/GTP binding carboxypeptidase 1)
- KDM6B (lysine demethylase 6B)
- HMGN2 (high mobility group nucleosomal binding domain 2)
- KLK4 (kallikrein related peptidase 4)
